Pathway: ubiquinone biosynthesis
Organism: Polynucleobacter necessarius subsp. necessarius (strain STIR1)

Class: Cofactor biosynthesis

Member: 3-demethoxyubiquinol 3-hydroxylase, gene coq7 (Pnec_0171), UniProt B1XT00, EC 1.14.99.60
  a 5-methoxy-2-methyl-3-(all-trans-polyprenyl)benzene-1,4-diol + AH2 + O2 = a 3-demethylubiquinol + A + H2O [RHEA:50908]
  Cofactors: Fe cation
  Location: Cell membrane; Peripheral membrane protein
  Evidence for the pathway: by sequence model
Member: 4-hydroxybenzoate octaprenyltransferase, gene ubiA (Pnec_1503), UniProt B1XRV6, EC 2.5.1.39
  all-trans-octaprenyl diphosphate + 4-hydroxybenzoate = 4-hydroxy-3-(all-trans-octaprenyl)benzoate + diphosphate [RHEA:27782]
  Cofactors: Mg(2+)
  Location: Cell inner membrane; Multi-pass membrane protein
  Evidence for the pathway: by sequence model
